DEAD-box RNA helicase
EC 5.6.2.7
Class: Isomerases > Isomerases altering macromolecular conformation > Enzymes altering nucleic acid conformation
Systematic name: RNA helicase (non-translocating)
Also called: Dbp2; DDX3; DDX4; DDX5; DDX17; DDX3Y; RM62; hDEAD1; RNA helicase Hera; DED1

## Reaction
  ATP + H2O + wound RNA = ADP + phosphate + unwound RNA

## Substrates
  ATP; H2O; wound RNA

## Products
  ADP; phosphate; unwound RNA

## Comment
  RNA helicases, which participate in nearly all aspects of RNA metabolism, utilize the energy from ATP hydrolysis to unwind RNA. The engine core of helicases is usually made of a pair of RecA-like domains that form an NTP binding cleft at their interface. Changes in the chemical state of the NTP binding cleft (binding of the NTP or its hydrolysis products) alter the relative positions of the RecA-like domains and nucleic acid-binding domains, creating structural motions that disrupt the pairing of the nucleic acid, causing separation and unwinding. While most RNA helicases utilize a mechanism known as canonical duplex unwinding and translocate along the RNA (cf. EC 5.6.2.5, RNA 5'-3' helicase and EC 5.6.2.6, RNA 3'-5' helicase), DEAD-box RNA helicases differ by unwinding RNA via the local strand separation mechanism, which does not involve translocation. These helicases load directly on the duplex region, aided by single stranded or structured nucleic acid regions. Upon loading, the DEAD-box protein locally opens the duplex strands. This step requires binding of ATP, which is not hydrolysed. The local helix opening causes the remaining basepairs to dissociate without further action from the enzyme. Unwinding occurs without apparent polarity, and is limited to relatively short distances. ATP hydrolysis is required for release of the DEAD-box protein from the RNA. The name originates from the sequence D-E-A-D, which is found in Motif II of these proteins.

## Orthologs
  DEAD-box ATP-dependent RNA helicase 47, mitochondrial (RH47, K29242): Arabidopsis EMB1586
  ATP-dependent RNA helicase SrmB (srmB, K05590): E. coli srmB
  ATP-dependent RNA helicase DDX27 (DDX27, DRS1, K13181): human DDX27; budding yeast DRS1; Arabidopsis AT4G16630
  ATP-dependent RNA helicase DDX21 (DDX21, K16911): human DDX21; Arabidopsis PRH75
  ATP-dependent RNA helicase UAP56/SUB2 (DDX39B, UAP56, K12812): human DDX39B; budding yeast SUB2; Arabidopsis UAP56a, UAP56b
  ATP-dependent RNA helicase DDX42 (DDX42, SF3B125, K12835): human DDX42; Arabidopsis AT2G47330
  ATP-dependent RNA helicase DDX31/DBP7 (DDX31, DBP7, K14806): human DDX31; budding yeast DBP7; Arabidopsis AT2G40700
  ATP-dependent RNA helicase DDX52/ROK1 (DDX52, ROK1, K14779): human DDX52; budding yeast ROK1; Arabidopsis AT3G09720
  ATP-dependent RNA helicase DDX17 (DDX17, K13178): human DDX17
  ATP-dependent RNA helicase DBP3 (DBP3, K14811): budding yeast DBP3; Arabidopsis STRS1
  DEAD-box ATP-dependent RNA helicase 33/48 (RH33_48, K29243): Arabidopsis AT1G63250, AT2G07750
  chromosome transmission fidelity protein 1 (DDX11, CHL1, K11273): human DDX11; budding yeast CHL1; Arabidopsis AT1G79890
  ATP-dependent RNA helicase DDX49/DBP8 (DDX49, DBP8, K14778): human DDX49; budding yeast DBP8; Arabidopsis RH36
  ATP-dependent RNA helicase DDX54/DBP10 (DDX54, DBP10, K14808): human DDX54; budding yeast DBP10; Arabidopsis AT1G77030
  ATP-dependent RNA helicase DeaD (deaD, cshA, K05592): E. coli deaD
  ATP-dependent RNA helicase MRH4, mitochondrial (MRH4, K17678): budding yeast MRH4
  ATP-dependent RNA helicase DDX3X (DDX3X, bel, K11594): human DDX3X; budding yeast DED1, DBP1; Arabidopsis AT2G42520, AT3G58510, AT3G58570
  ATP-dependent RNA helicase DDX55/SPB4 (DDX55, SPB4, K14809): human DDX55; budding yeast SPB4; Arabidopsis AT1G71280, AT1G71370, AT5G05450
  ATP-dependent RNA helicase DDX20 (DDX20, GEMIN3, K13131): human DDX20
  ATP-dependent RNA helicase DDX19/DBP5 (DDX19, DBP5, K18655): human DDX19B, DDX19A; budding yeast DBP5; Arabidopsis LOS4
  ATP-dependent RNA helicase DDX59 (DDX59, K19466): human DDX59; Arabidopsis AT3G02065
  ATP-dependent RNA helicase DDX46/PRP5 (DDX46, PRP5, K12811): human DDX46; budding yeast PRP5; Arabidopsis AT1G20920, AT3G09620
  ATP-dependent RNA helicase DDX23/PRP28 (DDX23, PRP28, K12858): human DDX23; budding yeast PRP28; Arabidopsis AT1G28180, AT2G33730
  ATP-dependent RNA helicase DDX56/DBP9 (DDX56, DBP9, K14810): human DDX56; budding yeast DBP9; Arabidopsis AT4G34910
  ATP-dependent RNA helicase DDX10/DBP4 (DDX10, DBP4, K14776): human DDX10; budding yeast HCA4; Arabidopsis AT5G54910
  ATP-dependent RNA helicase DDX51/DBP6 (DDX51, DBP6, K14807): human DDX51; budding yeast DBP6; Arabidopsis RH1
  DEAD-box ATP-dependent RNA helicase 22 (RH22, K29240): Arabidopsis EMB3108
  ATP-dependent RNA helicase DDX50 (DDX50, K13183): human DDX50
  DEAD-box ATP-dependent RNA helicase 58 (RH58, K29247): Arabidopsis AT5G19210
  DEAD-box ATP-dependent RNA helicase 3, chloroplastic (RH3, K29206): Arabidopsis emb1138
  DEAD-box ATP-dependent RNA helicase 25/26/31 (RH25_26_31, K29246): Arabidopsis PDE340, STRS2, AT5G63630
  ATP-dependent RNA helicase DDX25 (DDX25, GRTH, K18656): human DDX25
  ATP-dependent RNA helicase DDX1 (DDX1, K13177): human DDX1
  DEAD-box ATP-dependent RNA helicase 50 (RH50, K29245): Arabidopsis AT3G06980
  DEAD-box ATP-dependent RNA helicase 9/53, mitochondrial (RH9_53, K29239): Arabidopsis PMH1, PMH2
  ATP-dependent RNA helicase RhlB (rhlB, K03732): E. coli rhlB
  ATP-dependent RNA helicase DDX39 (DDX39, K13182): human DDX39A
  ATP-dependent RNA helicase DDX28 (DDX28, K20096): human DDX28
  ATP-dependent RNA helicase DDX43 (DDX43, K17043): human DDX43
  DEAD-box ATP-dependent RNA helicase 39 (RH39, K29244): Arabidopsis RH39
  ATP-dependent RNA helicase DDX6/DHH1 (DDX6, RCK, K12614): human DDX6; budding yeast DHH1; Arabidopsis AT2G45810, AT3G61240, RH8
  probable ATP-dependent RNA helicase DDX4 (DDX4, VASA, K13982): human DDX4
  ATP-dependent RNA helicase DDX18/HAS1 (DDX18, HAS1, K13179): human DDX18; budding yeast HAS1; Arabidopsis AT3G06980, AT3G18600, AT5G65900
  ATP-dependent RNA helicase DDX41 (DDX41, ABS, K13116): human DDX41; Arabidopsis AT4G33370, AT5G51280
  ATP-dependent RNA helicase DDX53 (DDX53, CAGE, K21869): human DDX53
  ATP-dependent RNA helicase RhlE (rhlE, K11927): E. coli rhlE
  ATP-dependent RNA helicase CshB (cshB, K18692)
  ATP-dependent RNA helicase (EIF4A3, FAL1, K13025): human EIF4A3; budding yeast FAL1; Arabidopsis AT1G51380, EIF4A-III
  ATP-dependent RNA helicase DDX24/MAK5 (DDX24, MAK5, K14805): human DDX24; budding yeast MAK5; Arabidopsis AT3G16840
  ATP-dependent RNA helicase MSS116, mitochondrial (MSS116, K17679): budding yeast MSS116
  ATP-dependent RNA helicase DDX5/DBP2 (DDX5, DBP2, K12823): human DDX5; budding yeast DBP2; Arabidopsis RH20, DRH1, AT3G06480, AT5G14610, AT5G63120
  ATP-dependent RNA helicase DDX47/RRP3 (DDX47, RRP3, K14777): human DDX47; budding yeast RRP3; Arabidopsis AT5G60990
  ATP-dependent RNA helicase DDX60 (DDX60, K20103): human DDX60, DDX60L
  ATP-dependent RNA helicase DDX3Y (DDX3Y, K17642): human DDX3Y

## History
  EC 5.6.2.7 created 2024 (EC 3.6.4.13 created 2009, part incorporated 2024)

## References
  Linder P et al. Birth of the D-E-A-D box. Nature 337:121-2 (1989) PMID:2563148
  Tang PZ et al. A novel gonadotropin-regulated testicular RNA helicase. A new member of the dead-box family. J Biol Chem 274:37932-40 (1999) PMID:10608860
  Rossler OG et al. Rearrangement of structured RNA via branch migration structures catalysed by the highly related DEAD-box proteins p68 and p72. Nucleic Acids Res 29:2088-96 (2001) PMID:11353078
  Bizebard T et al. Studies on three E. coli DEAD-box helicases point to an unwinding mechanism different from that of model DNA helicases. Biochemistry 43:7857-66 (2004) PMID:15196029
  Garbelli A et al. A motif unique to the human DEAD-box protein DDX3 is important for nucleic acid binding, ATP hydrolysis, RNA/DNA unwinding and HIV-1 replication. PLoS One 6:e19810 (2011) PMID:21589879
  Jarmoskaite I and Russell R. DEAD-box proteins as RNA helicases and chaperones. Wiley Interdiscip Rev RNA 2:135-52 (2011) PMID:21297876
  Linder P and Fuller-Pace FV. Looking back on the birth of DEAD-box RNA helicases. Biochim Biophys Acta 1829:750-5 (2013) PMID:23542735
